Pathway: coenzyme A biosynthesis
Organism: Ignicoccus hospitalis (strain KIN4/I / DSM 18386 / JCM 14125)

Class: Cofactor biosynthesis

Member: GTP-dependent dephospho-CoA kinase, gene Igni_0082, UniProt A8A8L4, EC 2.7.1.237
  3'-dephospho-CoA + GTP = GDP + CoA + H(+) [RHEA:61156]
  Function: Catalyzes the GTP-dependent phosphorylation of the 3'-hydroxyl group of dephosphocoenzyme A to form coenzyme A (CoA).
  Evidence for the pathway: by sequence model
Member: 3-methyl-2-oxobutanoate hydroxymethyltransferase, gene panB (Igni_0392), UniProt A8A9H3, EC 2.1.2.11
  (6R)-5,10-methylene-5,6,7,8-tetrahydrofolate + 3-methyl-2-oxobutanoate + H2O = 2-dehydropantoate + (6S)-5,6,7,8-tetrahydrofolate [RHEA:11824]
  Cofactors: Mg(2+)
  Location: Cytoplasm
  Evidence for the pathway: by sequence model
